# DENND4A (DENN domain containing 4A)

Organism: Homo sapiens
Source: CollecTRI2
Regulator class: other regulator or complex
Content: signed links from curated resources and from text mining of abstracts (ExTRI2); counts in brackets are statements of an increase or a decrease

Repressed targets (1):
- ERBB2 (erb-b2 receptor tyrosine kinase 2): TRRUST; PMID 23421821
